Chloramphenicol pantothenate complex (USAN/INN)
KEGG drug D03461
Also called: Pantofenicol (TN)

Properties:
Formula: (C11H12Cl2N2O5)4. (C9H16NO5)2. Ca
Exact mass: 1764.2176
Mol weight: 1769.04

Efficacy:
Antibacterial, Antirickettsial, Protein biosynthesis inhibitor

Targets:
50S ribosomal subunit

Pathways of the targets:
Ribosome (ko03010)

Interactions:
Drug interaction

Class:
Antibacterial
DG01576  Amphenicol type antibacterial

Classification:
Anatomical Therapeutic Chemical (ATC) classification > D DERMATOLOGICALS > D06 ANTIBIOTICS AND CHEMOTHERAPEUTICS FOR DERMATOLOGICAL USE > D06A ANTIBIOTICS FOR TOPICAL USE > D06AX Other antibiotics for topical use > D06AX02 Chloramphenicol
Anatomical Therapeutic Chemical (ATC) classification > D DERMATOLOGICALS > D10 ANTI-ACNE PREPARATIONS > D10A ANTI-ACNE PREPARATIONS FOR TOPICAL USE > D10AF Antiinfectives for treatment of acne > D10AF03 Chloramphenicol
Anatomical Therapeutic Chemical (ATC) classification > G GENITO URINARY SYSTEM AND SEX HORMONES > G01 GYNECOLOGICAL ANTIINFECTIVES AND ANTISEPTICS > G01A ANTIINFECTIVES AND ANTISEPTICS, EXCL. COMBINATIONS WITH CORTICOSTEROIDS > G01AA Antibiotics > G01AA05 Chloramphenicol
Anatomical Therapeutic Chemical (ATC) classification > J ANTIINFECTIVES FOR SYSTEMIC USE > J01 ANTIBACTERIALS FOR SYSTEMIC USE > J01B AMPHENICOLS > J01BA Amphenicols > J01BA01 Chloramphenicol
Anatomical Therapeutic Chemical (ATC) classification > S SENSORY ORGANS > S01 OPHTHALMOLOGICALS > S01A ANTIINFECTIVES > S01AA Antibiotics > S01AA01 Chloramphenicol
Anatomical Therapeutic Chemical (ATC) classification > S SENSORY ORGANS > S02 OTOLOGICALS > S02A ANTIINFECTIVES > S02AA Antiinfectives > S02AA01 Chloramphenicol
Anatomical Therapeutic Chemical (ATC) classification > S SENSORY ORGANS > S03 OPHTHALMOLOGICAL AND OTOLOGICAL PREPARATIONS > S03A ANTIINFECTIVES > S03AA Antiinfectives > S03AA08 Chloramphenicol
Drug groups > Antibacterial > DG01576  Amphenicol type antibacterial > DG00399  Chloramphenicol
Antimicrobials > Antibacterials > Protein biosynthesis inhibitor > Amphenicol

Comment:
Amphenicol derivative
ATC code: D06AX02 D10AF03 G01AA05 J01BA01 S01AA01 S02AA01 S03AA08
Chemical structure group: DG00399
Product (DG00399): D00104<JP> D02185<JP/US>

Cross-references:
CAS: 31342-36-6
PubChem: 17397600
LigandBox: D03461
